MNXR144323: dihydroorotate dehydrogenase (quinone)

Reaction: ubiquinol-2 (MNXM13204) + Methyl-S-orotate (MNXM168348) + H(+) (MNXM1) = Methyl-S-dihydroorotate (MNXM168347) + ubiquinone-2 (MNXM723089)
Mass and charge balanced.
EC numbers: 1.3.5.2 (dihydroorotate dehydrogenase (quinone))

The same reaction in each source database:
- SABIO-RK 10491: Ubiquinone + Methyl-S-dihydroorotate = Ubiquinol + Methyl-S-orotate
